A biochemical reaction

## Equation
Deacetylipecoside + H2O <=> N-Deacetylipecoside aglycone + D-Glucose

## Compounds
  H2O (C00001, H2O)
  D-Glucose (C00031, C6H12O6)
  Deacetylipecoside (C07307, C25H33NO11)
  N-Deacetylipecoside aglycone (C22882, C19H23NO6)

## Substrate-product pairs
  Deacetylipecoside / N-Deacetylipecoside aglycone (RC00049)

This reaction is deacetylipecoside glucohydrolase.
KEGG reaction R13253

## Enzymes
  ipecoside beta-D-glucosidase (EC 3.2.1.220)

## References
  Nomura T et al. The new beta-D-glucosidase in terpenoid-isoquinoline alkaloid biosynthesis in Psychotria ipecacuanha. J Biol Chem 283:34650-9 (2008) PMID:18927081
